Organism: Arabidopsis thaliana
Source: PlantGSEA

Genes (17):
- ACX1 (acyl-CoA oxidase 1)
- ACX2 (acyl-CoA oxidase 2)
- ACX3 (acyl-CoA oxidase 3)
- ACX4 (acyl-CoA oxidase 4)
- ACX5 (acyl-CoA oxidase 5)
- ACX6 (acyl-CoA oxidase 6)
- AIM1 (Enoyl-CoA hydratase/isomerase family)
- AT3G15290 (3-hydroxyacyl-CoA dehydrogenase family protein)
- AT4G16800 (ATP-dependent caseinolytic (Clp) protease/crotonase family protein)
- ECHIA (enoyl-CoA hydratase/isomerase A)
- KAT5 (peroxisomal 3-keto-acyl-CoA thiolase 2)
- LACS6 (long-chain acyl-CoA synthetase 6)
- LACS7 (long-chain acyl-CoA synthetase 7)
- MFP2 (multifunctional protein 2)
- PAS2 (Protein-tyrosine phosphatase-like, PTPLA)
- PKT3 (peroxisomal 3-ketoacyl-CoA thiolase 3)
- PKT4 (peroxisomal 3-ketoacyl-CoA thiolase 4)

Gene list: FATTY_ACID_BETA;-OXIDATION_II_
fatty acid beta;-oxidation II (core pathway)
Collection: other
